Acylcholine (cpd01226) in ModelSEED biochemistry

formula C6H13NO2R, charge 1, mass 132.0; SMILES *C(=O)OCC[N+](C)(C)C

Synonyms: Choline ester; acylcholines; an acylcholine

KEGG C01777, C02014; ChEBI 35287

Consumed in:
- H2O + Acylcholine <=> Carboxylic acid + Choline (rxn00757, EC 3.1.1.8)
- H2O + Acylcholine <=> Choline + a carboxylate (rxn49443)